Organism: Homo sapiens
Source: miRTarBase
Content: experimentally tested microRNA to target interactions; genes are those of the organism named

Weak evidence from HITS-CLIP, PMID 19536157 (6):
BEND6, BMPR2, HARS1, IRS1, MRPL19, ZNF799

Weak evidence from HITS-CLIP, PMID 23313552 (2):
MAP3K1, MTDH

Weak evidence from HITS-CLIP, PMID 23824327 (13):
- CCDC137 (coiled-coil domain containing 137)
- CCDC39 (coiled-coil domain 39 molecular ruler complex subunit)
- CLASP1 (cytoplasmic linker associated protein 1)
- GFRA1 (GDNF family receptor alpha 1)
- HACE1 (HECT domain and ankyrin repeat containing E3 ubiquitin protein ligase 1)
- HEYL (hes related family bHLH transcription factor with YRPW motif like)
- ITPRIPL1 (ITPRIP like 1)
- MVK (mevalonate kinase)
- PIGP (phosphatidylinositol glycan anchor biosynthesis class P)
- RHOBTB3 (Rho related BTB domain containing 3)
- SHPK (sedoheptulokinase)
- SMU1 (SMU1 DNA replication regulator and spliceosomal factor)
- ZNF621 (zinc finger protein 621)

Weak evidence from HITS-CLIP, PMID 27418678 (5):
UGGT1, RAI1, SLC25A37, HOOK3, SEMA6D

Weak evidence from PAR-CLIP, PMID 20371350 (6):
- CDKN1B (cyclin dependent kinase inhibitor 1B)
- MED4 (mediator complex subunit 4)
- REST (RE1 silencing transcription factor)
- RPS16 (ribosomal protein S16)
- TMCC1 (transmembrane and coiled-coil domain family 1)
- TMED2 (transmembrane p24 trafficking protein 2)

Weak evidence from PAR-CLIP, PMID 21572407 (6):
ADORA2B, LIPA, EPM2AIP1, ATP5MC3, LNPK, EGLN1

Weak evidence from PAR-CLIP, PMID 22012620 (3):
WNK1, TXNDC16, TADA2A

Weak evidence from PAR-CLIP, PMID 22291592 (2):
- AKR1B10 (aldo-keto reductase family 1 member B10)
- CYP1A1 (cytochrome P450 family 1 subfamily A member 1)

Weak evidence from PAR-CLIP, PMID 23446348 (5):
ZMIZ2, DSTN, CALHM5, RPL7, RTP4

Weak evidence from PAR-CLIP, PMID 23592263 (3):
- LAMC1 (laminin subunit gamma 1)
- PDK3 (pyruvate dehydrogenase kinase 3)
- SKI (SKI proto-oncogene)

Weak evidence from PAR-CLIP, PMID 23708386 (1):
- EIPR1 (EARP complex and GARP complex interacting protein 1)

Weak evidence from PAR-CLIP, PMID 24398324 (2):
- ZNF788P (zinc finger family member 788, pseudogene)
- UBE2D1 (ubiquitin conjugating enzyme E2 D1)

Weak evidence from PAR-CLIP, PMID 26701625 (2):
GOT1 DOT1L

microRNA: hsa-miR-4676-3p
